MNXR104979: Tungstate exchange

Reaction: tungstate (MNXM741004) [side 1] = tungstate (MNXM741004) [side 2]
Mass and charge balanced. Transport between compartments.
Compounds:
- tungstate (MNXM741004; chebi:46502), O4W, charge -2, SMILES O=[W](=O)([O-])[O-]

The same reaction in each source database:
- BiGG EX_tungs_e (Tungstate exchange): Tungstate [model boundary] = Tungstate [extracellular]
- BiGG TUNGStex (Tungstate transport via diffusion (extracellular to periplasm)): Tungstate [periplasm] = Tungstate [extracellular]
- ModelSEED rxn09334 (tungstate transport via diffusion (extracellular to periplasm); TUNGStex; tungstate transport via diffusion): tungstate [inside] = tungstate [outside]
